Systemic therapies for lung cancer and their main mechanisms of action
Mitotic Machinery Dysregulation in Lung Cancer: Biological Roles, Therapeutic Targeting, and Combination Strategies. Bárbara Pinto, et al. Pharmaceutics. 2026 Apr;18(4). PMC13119219, F1

Systemic therapies for lung cancer and their main mechanisms of action. DNA-damaging chemotherapy includes agents that directly interfere with DNA structure or replication, inducing genomic damage and cell death. Platinum compounds (cisplatin and carboplatin) form DNA crosslinks, while antimetabolites (pemetrexed and gemcitabine) impair DNA synthesis. Topoisomerase inhibitors (etoposide, topotecan, and irinotecan) disrupt DNA unwinding and repair, leading to replication stress and apoptosis. Microtubule-targeting chemotherapy acts on the mitotic spindle, preventing proper chromosome segregation and inducing mitotic arrest. Taxanes (paclitaxel and docetaxel) stabilize microtubules, whereas vinca alkaloids (vinorelbine) inhibit microtubule polymerization, both ultimately blocking cell division. (EGFR TKIs selectively inhibit the intracellular kinase domain of the epidermal growth factor receptor, blocking downstream signaling pathways that promote tumor cell proliferation and survival in EGFR-mutant lung cancers. ALK/ROS1/NTRK TKIs target constitutively active fusion proteins generated by chromosomal rearrangements; these small-molecule inhibitors block the kinase activity of the aberrant fusion proteins, thereby suppressing oncogenic signaling without affecting protein expression. MET and RET TKIs target aberrantly activated receptor tyrosine kinases located at the cell membrane; capmatinib and tepotinib inhibit dysregulated MET signaling, while selpercatinib and pralsetinib selectively inhibit RET-driven oncogenic pathways, preventing downstream signal transduction that promotes tumor growth and survival. KRAS G12C inhibitors directly target the mutant KRAS protein in the cytoplasm; sotorasib and adagrasib covalently bind to the KRAS G12C mutant, locking it in an inactive state and thereby suppressing downstream proliferative signaling. PD-1/PD-L1 inhibitors are immune checkpoint inhibitors that restore antitumor immune responses by blocking the interaction between PD-1 on T cells and PD-L1 on tumor cells, releasing immune inhibition and promoting T-cell-mediated tumor cell killing. Other targeted therapies comprise agents with distinct or multimodal mechanisms of action, including antibody–drug conjugates such as fam-trastuzumab deruxtecan-nxki, which deliver cytotoxic payloads directly to tumor cells, bispecific antibodies such as tarlatamab that redirect immune cells toward cancer cells, and lurbinectedin, a DNA-binding transcriptional inhibitor that suppresses oncogenic transcription and modulates the tumor microenvironment. Abbreviations: EGFR, epidermal growth factor receptor; ALK, anaplastic lymphoma kinase; ROS1, ROS proto-oncogene 1 receptor tyrosine kinase; NTRK, neurotrophic tyrosine receptor kinase; MET, mesenchymal–epithelial transition factor; RET, rearranged during transfection; KRAS, Kirsten rat sarcoma viral oncogene homolog; PD-1, programmed cell death protein 1; PD-L1, programmed death-ligand 1; TKI, tyrosine kinase inhibitor. Created in BioRender. Silva, P. (2026). https://BioRender.com/wf8y907 (accessed on 22 January 2026)

Text mining of the figure suggests these Homo sapiens genes: EGFR, ALK, ROS1, RET, KRAS
